Pathway figure: DEG pathways involved in the sesquiterpene synthesis pathway
Paper: Comparative Analysis of Metabolome and Transcriptome in Different Tissue Sites of Aquilaria sinensis (Lour.) Gilg. Anjun Wang, et al. Molecules. 2024 Mar;29(5). PMC10935121, F8
Automatic matches of the figure's words to Homo sapiens gene names (unchecked): MVK, MVD, KLHL27

Caption: Schematic representation of DEG pathways involved in the sesquiterpene synthesis pathway. The color scale from green to red represents the expression level of DEGs from low to high. AACT: acetyl-CoA C-acetyltransferase; HMGS: 3-hydroxy-3-methylglutaryl CoA synthase; HMGR: 3-hydroxy-3-methylglutaryl coenzyme A reductase; MVK: mevalonate kinase; PMK: phosphomevalonate kinase; MVD: mevalonate diphosphate decarboxylase; DXS: 1-deoxy-D-xylulose 5-phosphate synthase; DXR: 1-deoxy-D-xylulose 5-phosphate reductoisomerase; MCT: mesaconate CoA-transferase; CMK: cytidylate kinase; MCS: 2-C-methyl-D-erythritol-2,4-cyclodiphosphate synthase; HDS: 4-hydroxy-3-methyl but-2-(E)-enyl diphosphate synthase; HDR: 4-hydroxy-3-methyl but-2-(E)-enyl diphosphate reductase; IDI: isopentenyl diphosphate isomerase; FPS: farnesyl-pyrophosphate synthetase; FPP: farnesyl pyrophosphate synthase; SesTPS: sesquiterpene synthase
